ESRRG
Organism: Homo sapiens

Complexes listed under this subunit:
ESRRG x2 [PDB; PDB:8ifo, PDB:2gp7, PDB:6knr, PDB:1vjb, PDB:6a6k, PDB:5yso, PDB:2ewp]